# Metabolic pathways (part 36 of 40)
KEGG reference pathway map01100

Further reactions:
- UDP-N-acetylmuramoyl-L-alanine <=> UDP-N-acetylmuramoyl-L-alanyl-D-glutamate. Reaction R02783: ATP + UDP-N-acetylmuramoyl-L-alanine + D-Glutamate <=> ADP + Orthophosphate + UDP-N-acetylmuramoyl-L-alanyl-D-glutamate [EC 6.3.2.9]. Catalysed by UDP-N-acetylmuramoylalanine--D-glutamate ligase (murD, K01925).
- UDP-N-acetylmuramoyl-L-alanyl-D-glutamate <=> UDP-N-acetylmuramoyl-L-alanyl-gamma-D-glutamyl-L-lysine. Reaction R02786: ATP + UDP-N-acetylmuramoyl-L-alanyl-D-glutamate + L-Lysine <=> ADP + Orthophosphate + UDP-N-acetylmuramoyl-L-alanyl-gamma-D-glutamyl-L-lysine [EC 6.3.2.7]. Catalysed by UDP-N-acetylmuramoyl-L-alanyl-D-glutamate-L-lysine ligase (murE, K05362).
- UDP-N-acetylmuramoyl-L-alanyl-gamma-D-glutamyl-L-lysine <=> UDPMurNAc(oyl-L-Ala-D-gamma-Glu-L-Lys-D-Ala-D-Ala). Reaction R04573: ATP + UDP-N-acetylmuramoyl-L-alanyl-gamma-D-glutamyl-L-lysine + D-Alanyl-D-alanine <=> ADP + Orthophosphate + UDPMurNAc(oyl-L-Ala-D-gamma-Glu-L-Lys-D-Ala-D-Ala) [EC 6.3.2.10]. Catalysed by Alr-MurF fusion protein (alr-murF, K01798); UDP-N-acetylmuramoyl-tripeptide--D-alanyl-D-alanine ligase (murF, K01929).
- UDPMurNAc(oyl-L-Ala-D-gamma-Glu-L-Lys-D-Ala-D-Ala) <=> MurAc(oyl-L-Ala-D-gamma-Glu-L-Lys-D-Ala-D-Ala)-diphospho-undecaprenol. Reaction R05629: UDPMurNAc(oyl-L-Ala-D-gamma-Glu-L-Lys-D-Ala-D-Ala) + di-trans,poly-cis-Undecaprenyl phosphate <=> UMP + MurAc(oyl-L-Ala-D-gamma-Glu-L-Lys-D-Ala-D-Ala)-diphospho-undecaprenol [EC 2.7.8.13]. Catalysed by phospho-N-acetylmuramoyl-pentapeptide-transferase (mraY, K01000).
- MurAc(oyl-L-Ala-D-gamma-Glu-L-Lys-D-Ala-D-Ala)-diphospho-undecaprenol <=> Undecaprenyl-diphospho-N-acetylmuramoyl-(N-acetylglucosamine)-L-alanyl-gamma-D-glutamyl-L-lysyl-D-alanyl-D-alanine. Reaction R05662: MurAc(oyl-L-Ala-D-gamma-Glu-L-Lys-D-Ala-D-Ala)-diphospho-undecaprenol + UDP-N-acetyl-alpha-D-glucosamine <=> Undecaprenyl-diphospho-N-acetylmuramoyl-(N-acetylglucosamine)-L-alanyl-gamma-D-glutamyl-L-lysyl-D-alanyl-D-alanine + UDP [EC 2.4.1.227]. Catalysed by UDP-N-acetylglucosamine--N-acetylmuramyl-(pentapeptide) pyrophosphoryl-undecaprenol N-acetylglucosamine transferase (murG, K02563).
- Undecaprenyl-diphospho-N-acetylmuramoyl-(N-acetylglucosamine)-L-alanyl-gamma-D-glutamyl-L-lysyl-D-alanyl-D-alanine <=> Undecaprenyl-diphospho-N-acetylmuramoyl-(N-acetylglucosamine)-L-alanyl-D-isoglutaminyl-L-lysyl-D-alanyl-D-alanine. Reaction R05030: ATP + Undecaprenyl-diphospho-N-acetylmuramoyl-(N-acetylglucosamine)-L-alanyl-gamma-D-glutamyl-L-lysyl-D-alanyl-D-alanine + Ammonia <=> ADP + Orthophosphate + Undecaprenyl-diphospho-N-acetylmuramoyl-(N-acetylglucosamine)-L-alanyl-D-isoglutaminyl-L-lysyl-D-alanyl-D-alanine [EC 6.3.5.13]. Catalysed by lipid II isoglutaminyl synthase (glutamine-hydrolysing) (gatD, K07009); lipid II isoglutaminyl synthase (glutamine-hydrolysing) (murT, K23393).
- Undecaprenyl-diphospho-N-acetylmuramoyl-(N-acetylglucosamine)-L-alanyl-D-isoglutaminyl-L-lysyl-D-alanyl-D-alanine <=> Undecaprenyl-diphospho-N-acetylmuramoyl-(N-acetylglucosamine)-L-alanyl-D-isoglutaminyl-L-lysyl-(glycyl)-D-alanyl-D-alanine. Reaction R08776: Glycyl-tRNA(Gly) + Undecaprenyl-diphospho-N-acetylmuramoyl-(N-acetylglucosamine)-L-alanyl-D-isoglutaminyl-L-lysyl-D-alanyl-D-alanine <=> tRNA(Gly) + Undecaprenyl-diphospho-N-acetylmuramoyl-(N-acetylglucosamine)-L-alanyl-D-isoglutaminyl-L-lysyl-(glycyl)-D-alanyl-D-alanine [EC 2.3.2.16]. Catalysed by peptidoglycan pentaglycine glycine transferase (the first glycine) (femX, fmhB, K11693).
- Undecaprenyl-diphospho-N-acetylmuramoyl-(N-acetylglucosamine)-L-alanyl-D-isoglutaminyl-L-lysyl-(glycyl)-D-alanyl-D-alanine <=> Undecaprenyl-diphospho-N-acetylmuramoyl-(N-acetylglucosamine)-L-alanyl-D-isoglutaminyl-L-lysyl-(glycyl)3-D-alanyl-D-alanine. Reaction R08777: 2 Glycyl-tRNA(Gly) + Undecaprenyl-diphospho-N-acetylmuramoyl-(N-acetylglucosamine)-L-alanyl-D-isoglutaminyl-L-lysyl-(glycyl)-D-alanyl-D-alanine <=> 2 tRNA(Gly) + Undecaprenyl-diphospho-N-acetylmuramoyl-(N-acetylglucosamine)-L-alanyl-D-isoglutaminyl-L-lysyl-(glycyl)3-D-alanyl-D-alanine [EC 2.3.2.17]. Catalysed by peptidoglycan pentaglycine glycine transferase (the second and third glycine) (femA, K11694).
- Undecaprenyl-diphospho-N-acetylmuramoyl-(N-acetylglucosamine)-L-alanyl-D-isoglutaminyl-L-lysyl-(glycyl)3-D-alanyl-D-alanine <=> Undecaprenyl-diphospho-N-acetylmuramoyl-(N-acetylglucosamine)-L-alanyl-D-isoglutaminyl-L-lysyl-(glycyl)5-D-alanyl-D-alanine. Reaction R08778: 2 Glycyl-tRNA(Gly) + Undecaprenyl-diphospho-N-acetylmuramoyl-(N-acetylglucosamine)-L-alanyl-D-isoglutaminyl-L-lysyl-(glycyl)3-D-alanyl-D-alanine <=> 2 tRNA(Gly) + Undecaprenyl-diphospho-N-acetylmuramoyl-(N-acetylglucosamine)-L-alanyl-D-isoglutaminyl-L-lysyl-(glycyl)5-D-alanyl-D-alanine [EC 2.3.2.18]. Catalysed by peptidoglycan pentaglycine glycine transferase (the fourth and fifth glycine) (femB, K11695).
- Undecaprenyl-diphospho-N-acetylmuramoyl-(N-acetylglucosamine)-L-alanyl-gamma-D-glutamyl-L-lysyl-D-alanyl-D-alanine <=> Undecaprenyl-diphospho-N-acetylmuramoyl-(N-acetylglucosamine)-L-alanyl-gamma-D-glutamyl-L-lysyl-(L-alanyl)-D-alanyl-D-alanine. Reaction R08779: L-Alanyl-tRNA + Undecaprenyl-diphospho-N-acetylmuramoyl-(N-acetylglucosamine)-L-alanyl-gamma-D-glutamyl-L-lysyl-D-alanyl-D-alanine <=> tRNA(Ala) + Undecaprenyl-diphospho-N-acetylmuramoyl-(N-acetylglucosamine)-L-alanyl-gamma-D-glutamyl-L-lysyl-(L-alanyl)-D-alanyl-D-alanine [EC 2.3.2.10]. Catalysed by serine/alanine adding enzyme (murM, K05363).
- Undecaprenyl-diphospho-N-acetylmuramoyl-(N-acetylglucosamine)-L-alanyl-gamma-D-glutamyl-L-lysyl-(L-alanyl)-D-alanyl-D-alanine <=> Undecaprenyl-diphospho-N-acetylmuramoyl-(N-acetylglucosamine)-L-alanyl-gamma-D-glutamyl-L-lysyl-(L-alanyl-L-alanyl)-D-alanyl-D-alanine. Reaction R08780: L-Alanyl-tRNA + Undecaprenyl-diphospho-N-acetylmuramoyl-(N-acetylglucosamine)-L-alanyl-gamma-D-glutamyl-L-lysyl-(L-alanyl)-D-alanyl-D-alanine <=> tRNA(Ala) + Undecaprenyl-diphospho-N-acetylmuramoyl-(N-acetylglucosamine)-L-alanyl-gamma-D-glutamyl-L-lysyl-(L-alanyl-L-alanyl)-D-alanyl-D-alanine [EC 2.3.2.-]. Catalysed by alanine adding enzyme (murN, K12554).
- Prostaglandin D2 <=> Prostaglandin J2. Reaction R02801: Prostaglandin D2 <=> Prostaglandin J2 + H2O.
- Reaction R05058: Prostaglandin J2 <=> Delta-12-Prostaglandin J2.
- P1,P4-Bis(5'-xanthosyl) tetraphosphate <=> XTP. Reaction R02805: P1,P4-Bis(5'-xanthosyl) tetraphosphate + H2O <=> XTP + Xanthosine 5'-phosphate [EC 3.6.1.17]. Catalysed by bis(5'-nucleosidyl)-tetraphosphatase (NUDT2, K01518).
- XTP <=> Xanthosine 5'-phosphate. Reaction R02720: XTP + H2O <=> Xanthosine 5'-phosphate + Diphosphate [EC 3.6.1.66, 3.6.1.-]. Catalysed by XTP/dITP diphosphohydrolase (rdgB, ITPA, K01519).
- Tropine <=> Tropinone. Reaction R02832: Tropine + NADP+ <=> Tropinone + NADPH + H+ [EC 1.1.1.206]. Catalysed by tropinone reductase I (TR1, K08081).
- 21-Deoxycortisol <=> Cortisol. Reaction R02838: 21-Deoxycortisol + [Reduced NADPH---hemoprotein reductase] + Oxygen <=> Cortisol + [Oxidized NADPH---hemoprotein reductase] + H2O [EC 1.14.14.16]. Catalysed by steroid 21-monooxygenase (CYP21A, K00513).
- 5-Hydroxyindoleacetaldehyde <=> Serotonin. Reaction R02908: Serotonin + H2O + Oxygen <=> 5-Hydroxyindoleacetaldehyde + Ammonia + Hydrogen peroxide [EC 1.4.3.4]. Catalysed by monoamine oxidase (MAO, aofH, K00274).
- D-Sorbitol <=> L-Sorbose. Reaction R02925: D-Sorbitol + FAD <=> FADH2 + L-Sorbose [EC 1.1.99.21]. Catalysed by D-sorbitol/glycerol dehydrogenase (acceptor) large subunit (sldA, K08261).
- L-Sorbose <=> Sorbose 1-phosphate. Reaction R04076: Protein N(pi)-phospho-L-histidine + L-Sorbose <=> Protein histidine + Sorbose 1-phosphate [EC 2.7.1.206]. Catalysed by sorbose PTS system EIIA component (sorF, sorA, K02812); sorbose PTS system EIIB component (sorB, K02813); sorbose PTS system EIIC component (sorA, sorC, K02814); sorbose PTS system EIID component (sorM, sorD, K02815).
- Pantetheine <=> Pantetheine 4'-phosphate. Reaction R02971: ATP + Pantetheine <=> ADP + Pantetheine 4'-phosphate [EC 2.7.1.33, 2.7.1.34]. Catalysed by type I pantothenate kinase (coaA, K00867); biotin---[acetyl-CoA-carboxylase] ligase / type III pantothenate kinase (birA-coaX, K01947); type III pantothenate kinase (coaX, K03525); type II pantothenate kinase (PANK1_2_3, CAB1, K09680).
- Pantetheine <=> Pantothenate. Reaction R02973: Pantetheine + H2O <=> Pantothenate + Cysteamine [EC 3.5.1.92]. Catalysed by pantetheine hydrolase (VNN, K08069).
- Cob(I)alamin <=> Cyanocobalamin. Reaction R02999: Cyanide ion + Cob(I)alamin + NADP+ <=> Cyanocobalamin + NADPH [EC 1.16.1.6]. Enzyme: cyanocobalamin reductase.
- Reduced coenzyme F420 <=> Coenzyme F420. Reaction R03025: Coenzyme F420 + Hydrogen <=> Reduced coenzyme F420 [EC 1.12.98.1]. Catalysed by coenzyme F420 hydrogenase subunit alpha (frhA, K00440); coenzyme F420 hydrogenase subunit beta (frhB, K00441); coenzyme F420 hydrogenase subunit delta (frhD, K00442); coenzyme F420 hydrogenase subunit gamma (frhG, K00443).
- Reaction R03031: Vinylacetyl-CoA <=> Crotonoyl-CoA [EC 5.3.3.3]. Catalysed by 4-hydroxybutyryl-CoA dehydratase / vinylacetyl-CoA-Delta-isomerase (abfD, K14534).
- Leukotriene B4 <=> Leukotriene A4. Reaction R03057: Leukotriene A4 + H2O <=> Leukotriene B4 [EC 3.3.2.6]. Catalysed by leukotriene-A4 hydrolase (LTA4H, K01254).
- Leukotriene A4 <=> 5(S)-HPETE. Reaction R03058: 5(S)-HPETE <=> Leukotriene A4 + H2O [EC 1.13.11.34]. Catalysed by arachidonate 5-lipoxygenase (ALOX5, K00461).
- 5(S)-HPETE <=> Arachidonate. Reaction R01595: Arachidonate + Oxygen <=> 5(S)-HPETE [EC 1.13.11.34]. Catalysed by arachidonate 5-lipoxygenase (ALOX5, K00461).
- 5(S)-HPETE <=> 5(S)-HETE. Reaction R07034: 2 Glutathione + 5(S)-HPETE <=> Glutathione disulfide + 5(S)-HETE + H2O [EC 1.11.1.12]. Catalysed by phospholipid-hydroperoxide glutathione peroxidase (GPX4, K05361).
- Links 5(S)-HETE and 5-OxoETE. Reaction R13040: 5(S)-HETE + NADP+ <=> 5-OxoETE + NADPH + H+ [EC 1.1.1.-].
- Leukotriene C4 <=> Leukotriene A4. Reaction R03059: Leukotriene A4 + Glutathione <=> Leukotriene C4 [EC 4.4.1.20]. Catalysed by leukotriene-C4 synthase (LTC4S, K00807).
- 3-Mercaptolactate <=> Mercaptopyruvate. Reaction R03104: 3-Mercaptolactate + NAD+ <=> Mercaptopyruvate + NADH + H+ [EC 1.1.1.27]. Catalysed by L-lactate dehydrogenase (LDH, ldh, K00016).
- Kaempferol <=> Dihydrokaempferol. Reaction R03126: Dihydrokaempferol + 2-Oxoglutarate + Oxygen <=> Kaempferol + Succinate + CO2 + H2O [EC 1.14.20.6]. Catalysed by flavonol synthase (FLS, K05278).
- N-Formimino-L-aspartate <=> N-Formyl-L-aspartate. Reaction R03188: N-Formimino-L-aspartate + H2O <=> N-Formyl-L-aspartate + Ammonia [EC 3.5.3.5]. Enzyme: formimidoylaspartate deiminase.
- N-Formyl-L-aspartate <=> L-Aspartate. Reaction R00526: N-Formyl-L-aspartate + H2O <=> Formate + L-Aspartate [EC 3.5.1.15, 3.5.1.8]. Catalysed by aspartoacylase (ASPA, aspA, K01437).
- UDP-N-acetylmuramoyl-L-alanine <=> UDP-N-acetylmuramate. Reaction R03193: ATP + UDP-N-acetylmuramate + L-Alanine <=> ADP + Orthophosphate + UDP-N-acetylmuramoyl-L-alanine [EC 6.3.2.8]. Catalysed by UDP-N-acetylmuramate--alanine ligase (murC, K01924).
- O-Acetyl-L-homoserine <=> L-Cystathionine. Reaction R03217: O-Acetyl-L-homoserine + L-Cysteine <=> L-Cystathionine + Acetate [EC 2.5.1.48]. Catalysed by cystathionine gamma-synthase (metB, K01739).
- 4-Trimethylammoniobutanal <=> 4-Trimethylammoniobutanoate. Reaction R03283: 4-Trimethylammoniobutanal + NAD+ + H2O <=> 4-Trimethylammoniobutanoate + NADH + H+ [EC 1.2.1.3, 1.2.1.47]. Catalysed by aldehyde dehydrogenase (NAD+) (ALDH, K00128); aldehyde dehydrogenase family 9 member A1 (ALDH9A1, K00149); aldehyde dehydrogenase family 7 member A1 (ALDH7A1, K14085).
- 4-Trimethylammoniobutanoate <=> Carnitine. Reaction R02397: 4-Trimethylammoniobutanoate + 2-Oxoglutarate + Oxygen <=> Carnitine + Succinate + CO2 [EC 1.14.11.1]. Catalysed by gamma-butyrobetaine dioxygenase (BBOX1, K00471).
- 4-Trimethylammoniobutanal <=> (3S)-3-Hydroxy-N6,N6,N6-trimethyl-L-lysine. Reaction R03284: 4-Trimethylammoniobutanal + Glycine <=> (3S)-3-Hydroxy-N6,N6,N6-trimethyl-L-lysine [EC 4.1.2.-].
- 3-Hydroxyphenylacetate <=> 3,4-Dihydroxyphenylacetate. Reaction R03299: 3-Hydroxyphenylacetate + Oxygen + NADH + H+ <=> 3,4-Dihydroxyphenylacetate + NAD+ + H2O [EC 1.14.14.9]. Catalysed by 4-hydroxyphenylacetate 3-monooxygenase (hpaB, K00483); flavin reductase (NADH) (hpaC, K00484); anthranilate 3-monooxygenase (FAD) / 4-hydroxyphenylacetate 3-monooxygenase (K16901); FAD reductase [NAD(P)H] (K16902).
- Reaction R03307: 2-Carboxy-2,5-dihydro-5-oxofuran-2-acetate <=> 3-Carboxy-cis,cis-muconate [EC 5.5.1.2]. Catalysed by 3-carboxy-cis,cis-muconate cycloisomerase (pcaB, K01857).
- 3-Carboxy-cis,cis-muconate <=> 3,4-Dihydroxybenzoate. Reaction R01631: 3,4-Dihydroxybenzoate + Oxygen <=> 3-Carboxy-cis,cis-muconate [EC 1.13.11.3]. Catalysed by protocatechuate 3,4-dioxygenase, alpha subunit (pcaG, K00448); protocatechuate 3,4-dioxygenase, beta subunit (pcaH, K00449).
- Pseudouridine <=> Pseudouridine 5'-phosphate. Reaction R03315: ATP + Pseudouridine <=> ADP + Pseudouridine 5'-phosphate [EC 2.7.1.83]. Catalysed by pseudouridine kinase (psuK, K16328); pseudouridylate synthase / pseudouridine kinase (K16330).
- D-myo-Inositol 1,3-bisphosphate <=> Inositol 1-phosphate. Reaction R03330: D-myo-Inositol 1,3-bisphosphate + H2O <=> Inositol 1-phosphate + Orthophosphate [EC 3.1.3.64]. Catalysed by myotubularin (MTM1, K01108).
- (R)-3-(4-Hydroxyphenyl)lactate <=> 3-(4-Hydroxyphenyl)pyruvate. Reaction R03337: (R)-3-(4-Hydroxyphenyl)lactate + NAD+ <=> 3-(4-Hydroxyphenyl)pyruvate + NADH + H+ [EC 1.1.1.110, 1.1.1.237]. Catalysed by hydroxycarboxylate dehydrogenase B (hcxB, K13574); hydroxyphenylpyruvate reductase (HPPR, K18606); aromatic 2-oxoacid reductase (fldH, K23109).
- (R)-3-(4-Hydroxyphenyl)lactate <=> 3-(4-Hydroxyphenyl)pyruvate. Reaction R03339: (R)-3-(4-Hydroxyphenyl)lactate + NADP+ <=> 3-(4-Hydroxyphenyl)pyruvate + NADPH + H+ [EC 1.1.1.237]. Catalysed by hydroxycarboxylate dehydrogenase B (hcxB, K13574); hydroxyphenylpyruvate reductase (HPPR, K18606).
- 3-(2-Hydroxyphenyl)propanoate <=> 3-(2,3-Dihydroxyphenyl)propanoate. Reaction R03369: 3-(2-Hydroxyphenyl)propanoate + Oxygen + NADH + H+ <=> 3-(2,3-Dihydroxyphenyl)propanoate + NAD+ + H2O [EC 1.14.13.4]. Enzyme: melilotate 3-monooxygenase.
- 3-(2,3-Dihydroxyphenyl)propanoate <=> 2-Hydroxy-6-oxonona-2,4-diene-1,9-dioate. Reaction R04376: 3-(2,3-Dihydroxyphenyl)propanoate + Oxygen <=> 2-Hydroxy-6-oxonona-2,4-diene-1,9-dioate [EC 1.13.11.16]. Catalysed by 2,3-dihydroxyphenylpropionate 1,2-dioxygenase (mhpB, K05713).
- (R)-3-(3,4-Dihydroxyphenyl)lactate <=> 3-(3,4-Dihydroxyphenyl)pyruvate. Reaction R03373: (R)-3-(3,4-Dihydroxyphenyl)lactate + NAD+ <=> 3-(3,4-Dihydroxyphenyl)pyruvate + NADH + H+ [EC 1.1.1.237]. Catalysed by hydroxyphenylpyruvate reductase (HPPR, K18606).
- (R)-3-(3,4-Dihydroxyphenyl)lactate <=> Rosmarinate. Reaction R03374: Caffeoyl-CoA + (R)-3-(3,4-Dihydroxyphenyl)lactate <=> CoA + Rosmarinate [EC 2.3.1.140]. Catalysed by rosmarinate synthase (RAS, K21425).
- Protein lysine <=> Procollagen 5-hydroxy-L-lysine. Reaction R03376: Protein lysine + 2-Oxoglutarate + Oxygen <=> Procollagen 5-hydroxy-L-lysine + Succinate + CO2 [EC 1.14.11.4]. Catalysed by procollagen-lysine,2-oxoglutarate 5-dioxygenase 1 (PLOD1, K00473); procollagen-lysine,2-oxoglutarate 5-dioxygenase 2 (PLOD2, K13645); lysyl hydroxylase/galactosyltransferase/glucosyltransferase (PLOD3, K13646); procollagen-lysine,2-oxoglutarate 5-dioxygenase, invertebrate (PLODN, K13647).
- Procollagen 5-hydroxy-L-lysine <=> 5-(D-Galactosyloxy)-L-lysine-procollagen. Reaction R03380: UDP-alpha-D-galactose + Procollagen 5-hydroxy-L-lysine <=> UDP + 5-(D-Galactosyloxy)-L-lysine-procollagen [EC 2.4.1.50]. Catalysed by collagen beta-1,O-galactosyltransferase (GLT25D, K11703); lysyl hydroxylase/galactosyltransferase/glucosyltransferase (PLOD3, K13646).
- L-Hydroxylysine <=> 5-Phosphooxy-L-lysine. Reaction R03378: GTP + L-Hydroxylysine <=> GDP + 5-Phosphooxy-L-lysine [EC 2.7.1.81]. Catalysed by hydroxylysine kinase (AGPHD1, K18201).
- 5-Phosphooxy-L-lysine <=> L-2-Aminoadipate 6-semialdehyde. Reaction R10270: 5-Phosphooxy-L-lysine + H2O <=> L-2-Aminoadipate 6-semialdehyde + Ammonia + Orthophosphate [EC 4.2.3.134]. Catalysed by 5-phosphonooxy-L-lysine phospho-lyase (AGXT2L2, K18202).
- 1-(1-Alkenyl)-sn-glycero-3-phosphoethanolamine <=> sn-Glycero-3-phosphoethanolamine. Reaction R03415: 1-(1-Alkenyl)-sn-glycero-3-phosphoethanolamine + H2O <=> Aldehyde + sn-Glycero-3-phosphoethanolamine [EC 3.3.2.2]. Catalysed by alkenylglycerophosphocholine hydrolase (TMEM86, K18575).
- N6,N6,N6-Trimethyl-L-lysine <=> (3S)-3-Hydroxy-N6,N6,N6-trimethyl-L-lysine. Reaction R03451: N6,N6,N6-Trimethyl-L-lysine + 2-Oxoglutarate + Oxygen <=> (3S)-3-Hydroxy-N6,N6,N6-trimethyl-L-lysine + Succinate + CO2 [EC 1.14.11.8]. Catalysed by trimethyllysine dioxygenase (TMLHE, K00474).
- 2-Carboxy-2,5-dihydro-5-oxofuran-2-acetate <=> 2-Oxo-2,3-dihydrofuran-5-acetate. Reaction R03470: 2-Carboxy-2,5-dihydro-5-oxofuran-2-acetate <=> 2-Oxo-2,3-dihydrofuran-5-acetate + CO2 [EC 4.1.1.44]. Catalysed by 4-carboxymuconolactone decarboxylase (pcaC, K01607); 3-oxoadipate enol-lactonase / 4-carboxymuconolactone decarboxylase (pcaL, K14727).
- 1D-myo-Inositol 3,4,5,6-tetrakisphosphate <=> 1D-myo-Inositol 1,3,4,5,6-pentakisphosphate. Reaction R03479: ATP + 1D-myo-Inositol 3,4,5,6-tetrakisphosphate <=> ADP + 1D-myo-Inositol 1,3,4,5,6-pentakisphosphate [EC 2.7.1.134]. Catalysed by inositol-1,3,4-trisphosphate 5/6-kinase / inositol-tetrakisphosphate 1-kinase (ITPK1, K00913).
- Phylloquinone <=> Vitamin K1 epoxide. Reaction R03511: Phylloquinone + Oxidized dithiothreitol + H2O <=> Vitamin K1 epoxide + Dithiothreitol [EC 1.17.4.4]. Catalysed by vitamin-K-epoxide reductase (warfarin-sensitive) (VKORC1, K05357).
- Vitamin K1 epoxide <=> Phylloquinol. Reaction R05144: Gla protein + Vitamin K1 epoxide + H2O <=> Gla protein precursor + Phylloquinol + CO2 + Oxygen [EC 4.1.1.90]. Catalysed by vitamin K-dependent gamma-carboxylase (GGCX, K10106).
- 2-Hydroxyglutarate <=> 2-Oxoglutarate. Reaction R03534: 2-Hydroxyglutarate + FAD <=> 2-Oxoglutarate + FADH2 [EC 1.1.99.2]. Catalysed by 2-hydroxyglutarate dehydrogenase (L2HGDH, K00109).
- 2',3'-Cyclic AMP <=> 3'-AMP. Reaction R03537: 2',3'-Cyclic AMP + H2O <=> 3'-AMP [EC 3.1.4.16]. Catalysed by 2',3'-cyclic-nucleotide 2'-phosphodiesterase / 3'-nucleotidase (cpdB, K01119); 2',3'-cyclic-nucleotide 2'-phosphodiesterase / 3'-nucleotidase / 5'-nucleotidase (yfkN, K08693); 2',3'-cyclic-nucleotide 2'-phosphodiesterase (ymdB, K09769); 2',3'-cyclic-nucleotide 2'-phosphodiesterase / phosphoenolpyruvate phosphatase (K24670).
- 3'-AMP <=> Adenosine. Reaction R01562: 3'-AMP + H2O <=> Adenosine + Orthophosphate [EC 3.1.3.6]. Catalysed by 2',3'-cyclic-nucleotide 2'-phosphodiesterase / 3'-nucleotidase (cpdB, K01119); 5'/3'-nucleotidase (surE, K03787); 2',3'-cyclic-nucleotide 2'-phosphodiesterase / 3'-nucleotidase / 5'-nucleotidase (yfkN, K08693).
- 2',3'-Cyclic UMP <=> 3'-UMP. Reaction R03538: 2',3'-Cyclic UMP + H2O <=> 3'-UMP [EC 3.1.4.16]. Catalysed by 2',3'-cyclic-nucleotide 2'-phosphodiesterase / 3'-nucleotidase (cpdB, K01119); 2',3'-cyclic-nucleotide 2'-phosphodiesterase / 3'-nucleotidase / 5'-nucleotidase (yfkN, K08693); 2',3'-cyclic-nucleotide 2'-phosphodiesterase (ymdB, K09769); 2',3'-cyclic-nucleotide 2'-phosphodiesterase / phosphoenolpyruvate phosphatase (K24670).
- 3'-UMP <=> Uridine. Reaction R01877: 3'-UMP + H2O <=> Uridine + Orthophosphate [EC 3.1.3.6]. Catalysed by 2',3'-cyclic-nucleotide 2'-phosphodiesterase / 3'-nucleotidase (cpdB, K01119); 5'/3'-nucleotidase (surE, K03787); 2',3'-cyclic-nucleotide 2'-phosphodiesterase / 3'-nucleotidase / 5'-nucleotidase (yfkN, K08693).
- Butanal <=> 1-Butanol. Reaction R03544: Butanal + NADH + H+ <=> 1-Butanol + NAD+ [EC 1.1.1.-]. Catalysed by butanol dehydrogenase (bdhAB, K00100).
- Butanal <=> 1-Butanol. Reaction R03545: Butanal + NADPH + H+ <=> 1-Butanol + NADP+ [EC 1.1.1.-]. Catalysed by butanol dehydrogenase (bdhAB, K00100).
- Cyanate <=> Carbamate. Reaction R03546: Cyanate + H+ + HCO3- <=> CO2 + Carbamate [EC 4.2.1.104]. Catalysed by cyanate lyase (cynS, K01725).
- Carbamate <=> Carbamoyl phosphate. Reaction R01395: ATP + Carbamate <=> ADP + Carbamoyl phosphate [EC 2.7.2.2, 6.3.5.5]. Catalysed by carbamate kinase (arcC, K00926); carbamoyl-phosphate synthase (K01954); carbamoyl-phosphate synthase large subunit (carB, CPA2, K01955); carbamoyl-phosphate synthase small subunit (carA, CPA1, K01956); carbamoyl-phosphate synthase / aspartate carbamoyltransferase / dihydroorotase (CAD, K11540); carbamoyl-phosphate synthase / aspartate carbamoyltransferase (URA2, K11541).
- Carbamate <=> Ammonia. Reaction R07316: Carbamate <=> Ammonia + CO2 [EC 3.5.1.110, 3.5.1.139, 4.2.1.104]. Enzyme: ureidoacrylate amidohydrolase.
- D-Allose <=> D-Allose 6-phosphate. Reaction R03576: ATP + D-Allose <=> ADP + D-Allose 6-phosphate [EC 2.7.1.55]. Catalysed by allose kinase (alsK, K00881).
- Reaction R09030: D-Allose 6-phosphate <=> D-Allulose 6-phosphate [EC 5.3.1.6]. Catalysed by ribose 5-phosphate isomerase B (rpiB, K01808).
- Reaction R09031: D-Allulose 6-phosphate <=> D-Fructose 6-phosphate [EC 5.1.3.-]. Catalysed by D-allulose-6-phosphate 3-epimerase (alsE, K17195).
- L-Selenocysteine <=> L-Alanine + Hydrogen selenide. Reaction R03599: L-Selenocysteine + Reduced acceptor <=> Hydrogen selenide + L-Alanine + Acceptor [EC 4.4.1.16]. Catalysed by selenocysteine lyase (SCLY, K01763); cysteine desulfurase / selenocysteine lyase (sufS, K11717).
- Hydrogen selenide <=> Selenophosphoric acid. Reaction R03595: ATP + Hydrogen selenide + H2O <=> AMP + Selenophosphoric acid + Orthophosphate [EC 2.7.9.3]. Catalysed by selenide, water dikinase (selD, SEPHS, K01008).
- Selenophosphoric acid <=> L-Selenocysteinyl-tRNA(Sec). Reaction R08219: L-Seryl-tRNA(Sec) + Selenophosphoric acid <=> L-Selenocysteinyl-tRNA(Sec) + Orthophosphate [EC 2.9.1.1]. Catalysed by L-seryl-tRNA(Ser) seleniumtransferase (selA, K01042).
- Selenophosphoric acid <=> L-Selenocysteinyl-tRNA(Sec). Reaction R08224: O-Phosphoseryl-tRNA(Sec) + Selenophosphoric acid + H2O <=> L-Selenocysteinyl-tRNA(Sec) + 2 Orthophosphate [EC 2.9.1.2]. Catalysed by O-phospho-L-seryl-tRNASec:L-selenocysteinyl-tRNA synthase (SEPSECS, K03341).
- Hydrogen selenide <=> Methaneselenol. Reaction R09371: S-Adenosyl-L-methionine + Hydrogen selenide <=> S-Adenosyl-L-homocysteine + Methaneselenol [EC 2.1.1.-].
- Linamarin <=> Acetone cyanohydrin. Reaction R03625: UDP-glucose + Acetone cyanohydrin <=> UDP + Linamarin [EC 2.4.1.63]. Catalysed by cyanohydrin UDP-glucosyltransferase (UGT85K, K16266).
- (9Z,11E)-(13S)-13-Hydroperoxyoctadeca-9,11-dienoic acid <=> Linoleate. Reaction R03626: Linoleate + Oxygen <=> (9Z,11E)-(13S)-13-Hydroperoxyoctadeca-9,11-dienoic acid [EC 1.13.11.12, 1.13.11.33]. Catalysed by lipoxygenase (LOX2S, K00454); arachidonate 15-lipoxygenase (ALOX15, K00460).
- Linoleate <=> Phosphatidylcholine. Reaction R07064: Phosphatidylcholine + H2O <=> 1-Acyl-sn-glycero-3-phosphocholine + Linoleate [EC 3.1.1.4]. Catalysed by secretory phospholipase A2 (PLA2G, SPLA2, K01047); phospholipase A1/A2 (pldA, K01058); phospholipase B1, membrane-associated (PLB1, PLB, K14621); TAG lipase / steryl ester hydrolase / phospholipase A2 / LPA acyltransferase (TGL4, K14674); cytosolic phospholipase A2 (PLA2G4, CPLA2, K16342); calcium-independent phospholipase A2 (PLA2G6, IPLA2, K16343); HRAS-like suppressor 3 (PLA2G16, K16817).
- Glutaminyl-tRNA <=> L-Glutamine. Reaction R03652: ATP + L-Glutamine + tRNA(Gln) <=> AMP + Diphosphate + Glutaminyl-tRNA [EC 6.1.1.18]. Catalysed by glutaminyl-tRNA synthetase (QARS, glnS, K01886).
- L-Dopachrome <=> 2-Carboxy-2,3-dihydro-5,6-dihydroxyindole. Reaction R03672: L-Dopachrome + 3,4-Dihydroxy-L-phenylalanine <=> 2-Carboxy-2,3-dihydro-5,6-dihydroxyindole + Dopaquinone. Non-enzymatic.
- Reaction R03673: L-Dopachrome <=> 5,6-Dihydroxyindole-2-carboxylate [EC 5.3.3.12]. Catalysed by dopachrome tautomerase (DCT, K01827); dopachrome tautomerase (DCE, K22203).
- 5,6-Dihydroxyindole-2-carboxylate <=> 5,6-Indolequinone-2-carboxylic acid. Reaction R08965: 2 5,6-Dihydroxyindole-2-carboxylate + Oxygen <=> 2 5,6-Indolequinone-2-carboxylic acid + 2 H2O [EC 1.14.18.-]. Catalysed by tyrosinase-related protein 1 (TYRP1, K00506).
- Reaction R06612: 5,6-Indolequinone-2-carboxylic acid <=> Eumelanin.
- L-Dopachrome <=> 5,6-Dihydroxyindole. Reaction R03674: L-Dopachrome <=> 5,6-Dihydroxyindole + CO2. Non-enzymatic.
- 5,6-Dihydroxyindole <=> Indole-5,6-quinone. Reaction R04884: 2 5,6-Dihydroxyindole + Oxygen <=> 2 Indole-5,6-quinone + 2 H2O [EC 1.14.18.1]. Catalysed by tyrosinase (TYR, K00505).
- Indole-5,6-quinone <=> Eumelanin. Reaction R04886: Indole-5,6-quinone + Oxygen <=> Eumelanin + H2O.
- Hemoglobin <=> Oxyhemoglobin. Reaction R03682: Hemoglobin + Oxygen <=> Oxyhemoglobin.
- Hemoglobin <=> Heme. Reaction R03684: Hemoglobin <=> Globin + Heme.
- 2-Dehydro-3-deoxy-L-fuconate <=> L-Fuconate. Reaction R03688: L-Fuconate <=> 2-Dehydro-3-deoxy-L-fuconate + H2O [EC 4.2.1.68]. Catalysed by L-fuconate dehydratase (fucD, K18334).
- 3-(2-Hydroxyphenyl)propanoate <=> trans-2-Hydroxycinnamate. Reaction R03709: 3-(2-Hydroxyphenyl)propanoate + NAD+ <=> trans-2-Hydroxycinnamate + NADH + H+ [EC 1.3.1.11]. Enzyme: 2-coumarate reductase.
- (R)-1-Aminopropan-2-ol <=> Aminoacetone. Reaction R03759: (R)-1-Aminopropan-2-ol + NAD+ <=> Aminoacetone + NADH + H+ [EC 1.1.1.75]. Enzyme: (R)-aminopropanol dehydrogenase.
- Aminoacetone <=> Methylglyoxal. Reaction R02529: Aminoacetone + H2O + Oxygen <=> Methylglyoxal + Ammonia + Hydrogen peroxide [EC 1.4.3.21, 1.4.3.4]. Catalysed by monoamine oxidase (MAO, aofH, K00274); primary-amine oxidase (AOC3, AOC2, K00276).
- Aminoacetone <=> L-2-Amino-3-oxobutanoic acid. Reaction R03758: Aminoacetone + CO2 <=> L-2-Amino-3-oxobutanoic acid [EC 1.1.1.381]. Enzyme: 3-hydroxy acid dehydrogenase.
- Linoleoyl-CoA <=> gamma-Linolenoyl-CoA. Reaction R03814: Linoleoyl-CoA + 2 Ferrocytochrome b5 + Oxygen + 2 H+ <=> gamma-Linolenoyl-CoA + 2 Ferricytochrome b5 + 2 H2O [EC 1.14.19.3]. Catalysed by acyl-CoA 6-desaturase (Delta-6 desaturase) (FADS2, K10226).
- Phylloquinone <=> Phylloquinol. Reaction R03816: Phylloquinone + NADH + H+ <=> Phylloquinol + NAD+ [EC 1.6.5.2]. Catalysed by NAD(P)H dehydrogenase (quinone) (NQO1, K00355); NAD(P)H dehydrogenase (quinone) (wrbA, K03809); NAD(P)H dehydrogenase (quinone) (qorB, K19267).
- Glutathionylspermidine <=> Trypanothione. Reaction R03822: ATP + Glutathionylspermidine + Glutathione <=> ADP + Orthophosphate + Trypanothione [EC 6.3.1.9]. Catalysed by trypanothione synthetase/amidase (TRYS, K01833).
- Trypanothione <=> Trypanothione disulfide. Reaction R03821: Trypanothione + NADP+ <=> Trypanothione disulfide + NADPH + H+ [EC 1.8.1.12]. Catalysed by trypanothione-disulfide reductase (TRYR, K04283).
- Trypanothione <=> Trypanothione disulfide. Reaction R08358: Trypanothione + Dehydroascorbate <=> Trypanothione disulfide + Ascorbate. Non-enzymatic.
- Tryparedoxin disulfide + Trypanothione <=> Tryparedoxin + Trypanothione disulfide. Reaction R08361: Trypanothione + Tryparedoxin disulfide <=> Trypanothione disulfide + Tryparedoxin. Non-enzymatic.
- Tryparedoxin <=> Tryparedoxin disulfide. Reaction R08360: Tryparedoxin + ROOH <=> Tryparedoxin disulfide + H2O + ROH [EC 1.11.1.-]. Catalysed by cytosolic tryparedoxin peroxidase, trypanosomatid typical 2-Cys peroxiredoxin (TRYP, K11185); mitochondrial tryparedoxin peroxidase, trypanosomatid typical 2-Cys peroxiredoxin (MTRYP, K11186); glutathione peroxidase-type tryparedoxin peroxidase (TDPX, K11207).
- Tryparedoxin <=> Tryparedoxin disulfide. Reaction R08363: 2'-Deoxyribonucleoside diphosphate + Tryparedoxin disulfide + H2O <=> Ribonucleoside diphosphate + Tryparedoxin [EC 1.17.4.1]. Catalysed by ribonucleoside-diphosphate reductase subunit M1 (RRM1, K10807); ribonucleoside-diphosphate reductase subunit M2 (RRM2, K10808).
- Protein lysine <=> Protein N6-methyl-L-lysine. Reaction R03875: Protein lysine + S-Adenosyl-L-methionine <=> Protein N6-methyl-L-lysine + S-Adenosyl-L-homocysteine [EC 2.1.1.354, 2.1.1.355, 2.1.1.356, 2.1.1.357, 2.1.1.359, 2.1.1.360, 2.1.1.361, 2.1.1.364, 2.1.1.367, 2.1.1.368, 2.1.1.369, 2.1.1.370, 2.1.1.371, 2.1.1.372, 2.1.1.59, 2.1.1.60]. Catalysed by [histone H3]-lysine9 N-methyltransferase (ecotropic virus integration site 1 protein) (MECOM, EVI1, K04462); [histone H3]-lysine4 N-trimethyltransferase ASH1L (ASH1L, K06101); [histone H3]-lysine4 N-trimethyltransferase MLL1 (MLL1, K09186); [histone H3]-lysine4 N-trimethyltransferase MLL2 (MLL2, ALR, K09187); [histone H3]-lysine4 N-trimethyltransferase MLL3 (MLL3, K09188); [histone H3]-lysine4 N-trimethyltransferase MLL5 (MLL5, K09189); [histone H3]-lysine9 N-trimethyltransferase SUV39H (SUV39H, CLR4, K11419); [histone H3]-lysine9 N-trimethyltransferase EHMT (EHMT, K11420); [histone H3]-lysine4 N-trimethyltransferase SETD1 (SETD1, SET1, K11422); [histone H3]-lysine36 N-trimethyltransferase (SETD2, K11423); [histone H3]-lysine36 N-dimethyltransferase NSD2 (WHSC1, MMSET, K11424); [histone H3]-lysine4 N-dimethyltransferase / [histone H3]-lysine27 N-dimethyltransferase (WHSC1L1, NSD3, K11425); [histone H3]-lysine4/36 N-trimethyltransferase SMYD (SMYD, K11426); [histone H3]-lysine79 N-trimethyltransferase (DOT1L, DOT1, K11427); [histone H4]-lysine20 N-methyltransferase SETD8 (SETD8, K11428); [histone H3]-lysine27 N-trimethyltransferase EZH2 (EZH2, K11430); [histone H3]-lysine4 N-methyltransferase (SETD7, K11431); [histone H3]-lysine9 N-trimethyltransferase PRDM2 (PRDM2, RIZ, K11432); [histone H3]-lysine36 N-dimethyltransferase SETMAR (SETMAR, K11433); [histone H3]-lysine4 N-trimethyltransferase MLL4 (MLL4, K14959); [histone H3]-lysine36 N-dimethyltransferase NSD1 (NSD1, K15588); [histone H3]-lysine27 N-trimethyltransferase EZH1 (EZH1, K17451); [histone H3]-lysine9 N-trimethyltransferase SETDB2 (SETDB2, K18494); [cytochrome c]-lysine N-methyltransferase (CTM1, K18804); calmodulin-lysine N-methyltransferase (CAMKMT, K18826); [histone H4]-lysine20 N-methyltransferase PRDM6 (PRDM6, K20795); [histone H3]-lysine4 N-trimethyltransferase PRDM7/9 (PRDM7_9, K20796); [histone H3]-lysine9 N-methyltransferase (PRDM16, K22410); [histone H3]-lysine4 N-trimethyltransferase ATXR3 (ATXR3, SDG2, K22748); [histone H3]-lysine36 N-trimethyltransferase (SET2, K23700); [histone H3]-lysine9 N-dimethyltransferase (SUVH1, K24405); [histone H3]-lysine27 N-methyltransferase (ATXR5_6, K24406); [histone H4]-lysine20 N-trimethyltransferase (SET9, K24407).
- Protein N6-methyl-L-lysine <=> Protein N6,N6-dimethyl-L-lysine. Reaction R04866: S-Adenosyl-L-methionine + Protein N6-methyl-L-lysine <=> S-Adenosyl-L-homocysteine + Protein N6,N6-dimethyl-L-lysine [EC 2.1.1.354, 2.1.1.355, 2.1.1.356, 2.1.1.357, 2.1.1.359, 2.1.1.360, 2.1.1.362, 2.1.1.368, 2.1.1.370, 2.1.1.371, 2.1.1.372, 2.1.1.59, 2.1.1.60]. Catalysed by [histone H3]-lysine4 N-trimethyltransferase ASH1L (ASH1L, K06101); [histone H3]-lysine4 N-trimethyltransferase MLL1 (MLL1, K09186); [histone H3]-lysine4 N-trimethyltransferase MLL2 (MLL2, ALR, K09187); [histone H3]-lysine4 N-trimethyltransferase MLL3 (MLL3, K09188); [histone H3]-lysine4 N-trimethyltransferase MLL5 (MLL5, K09189); [histone H3]-lysine9 N-trimethyltransferase SUV39H (SUV39H, CLR4, K11419); [histone H3]-lysine9 N-trimethyltransferase EHMT (EHMT, K11420); [histone H3]-lysine4 N-trimethyltransferase SETD1 (SETD1, SET1, K11422); [histone H3]-lysine36 N-trimethyltransferase (SETD2, K11423); [histone H3]-lysine36 N-dimethyltransferase NSD2 (WHSC1, MMSET, K11424); [histone H3]-lysine4 N-dimethyltransferase / [histone H3]-lysine27 N-dimethyltransferase (WHSC1L1, NSD3, K11425); [histone H3]-lysine4/36 N-trimethyltransferase SMYD (SMYD, K11426); [histone H3]-lysine79 N-trimethyltransferase (DOT1L, DOT1, K11427); [histone H4]-N-methyl-L-lysine20 N-methyltransferase (SUV420H, K11429); [histone H3]-lysine27 N-trimethyltransferase EZH2 (EZH2, K11430); [histone H3]-lysine9 N-trimethyltransferase PRDM2 (PRDM2, RIZ, K11432); [histone H3]-lysine36 N-dimethyltransferase SETMAR (SETMAR, K11433); [histone H3]-lysine4 N-trimethyltransferase MLL4 (MLL4, K14959); [histone H3]-lysine36 N-dimethyltransferase NSD1 (NSD1, K15588); [histone H3]-lysine27 N-trimethyltransferase EZH1 (EZH1, K17451); [histone H3]-lysine9 N-trimethyltransferase SETDB2 (SETDB2, K18494); [cytochrome c]-lysine N-methyltransferase (CTM1, K18804); calmodulin-lysine N-methyltransferase (CAMKMT, K18826); [histone H3]-lysine4 N-trimethyltransferase PRDM7/9 (PRDM7_9, K20796); [histone H3]-lysine4 N-trimethyltransferase ATXR3 (ATXR3, SDG2, K22748); [histone H3]-lysine36 N-trimethyltransferase (SET2, K23700); [histone H3]-lysine9 N-dimethyltransferase (SUVH1, K24405); [histone H4]-lysine20 N-trimethyltransferase (SET9, K24407).
- Protein N6,N6-dimethyl-L-lysine <=> Protein N6,N6,N6-trimethyl-L-lysine. Reaction R04867: S-Adenosyl-L-methionine + Protein N6,N6-dimethyl-L-lysine <=> S-Adenosyl-L-homocysteine + Protein N6,N6,N6-trimethyl-L-lysine [EC 2.1.1.354, 2.1.1.355, 2.1.1.356, 2.1.1.359, 2.1.1.360, 2.1.1.366, 2.1.1.372, 2.1.1.59, 2.1.1.60]. Catalysed by [histone H3]-lysine4 N-trimethyltransferase ASH1L (ASH1L, K06101); [histone H3]-lysine4 N-trimethyltransferase MLL1 (MLL1, K09186); [histone H3]-lysine4 N-trimethyltransferase MLL2 (MLL2, ALR, K09187); [histone H3]-lysine4 N-trimethyltransferase MLL3 (MLL3, K09188); [histone H3]-lysine4 N-trimethyltransferase MLL5 (MLL5, K09189); [histone H3]-lysine9 N-trimethyltransferase SUV39H (SUV39H, CLR4, K11419); [histone H3]-lysine9 N-trimethyltransferase EHMT (EHMT, K11420); [histone H3]-N6,N6-dimethyl-lysine9 N-methyltransferase (SETDB1, K11421); [histone H3]-lysine4 N-trimethyltransferase SETD1 (SETD1, SET1, K11422); [histone H3]-lysine36 N-trimethyltransferase (SETD2, K11423); [histone H3]-lysine36 N-dimethyltransferase NSD2 (WHSC1, MMSET, K11424); [histone H3]-lysine4 N-dimethyltransferase / [histone H3]-lysine27 N-dimethyltransferase (WHSC1L1, NSD3, K11425); [histone H3]-lysine4/36 N-trimethyltransferase SMYD (SMYD, K11426); [histone H3]-lysine79 N-trimethyltransferase (DOT1L, DOT1, K11427); [histone H3]-lysine27 N-trimethyltransferase EZH2 (EZH2, K11430); [histone H3]-lysine9 N-trimethyltransferase PRDM2 (PRDM2, RIZ, K11432); [histone H3]-lysine4 N-trimethyltransferase MLL4 (MLL4, K14959); [histone H3]-lysine36 N-dimethyltransferase NSD1 (NSD1, K15588); [histone H3]-lysine27 N-trimethyltransferase EZH1 (EZH1, K17451); [histone H3]-lysine9 N-trimethyltransferase SETDB2 (SETDB2, K18494); [cytochrome c]-lysine N-methyltransferase (CTM1, K18804); calmodulin-lysine N-methyltransferase (CAMKMT, K18826); [histone H3]-lysine4 N-trimethyltransferase PRDM7/9 (PRDM7_9, K20796); [histone H3]-lysine4 N-trimethyltransferase ATXR3 (ATXR3, SDG2, K22748); [histone H3]-lysine36 N-trimethyltransferase (SET2, K23700); [histone H4]-lysine20 N-trimethyltransferase (SET9, K24407).
- Thromboxane A2 <=> Thromboxane B2. Reaction R03878: Thromboxane A2 + H2O <=> Thromboxane B2. Non-enzymatic.
- Glutaminyl-tRNA <=> L-Glutamyl-tRNA(Gln). Reaction R03905: Glutaminyl-tRNA + L-Glutamate + Orthophosphate + ADP <=> L-Glutamyl-tRNA(Gln) + L-Glutamine + ATP + H2O [EC 6.3.5.7]. Catalysed by aspartyl-tRNA(Asn)/glutamyl-tRNA(Gln) amidotransferase subunit A (gatA, QRSL1, K02433); aspartyl-tRNA(Asn)/glutamyl-tRNA(Gln) amidotransferase subunit B (gatB, PET112, K02434); aspartyl-tRNA(Asn)/glutamyl-tRNA(Gln) amidotransferase subunit C (gatC, GATC, K02435); glutamyl-tRNA(Gln) amidotransferase subunit E (gatE, K03330); glutamyl-tRNA(Gln) amidotransferase subunit F (GTF1, K03865); glutamyl-tRNA(Gln) amidotransferase subunit D (gatD, K09482).
